1-Acyl-sn-glycero-3-phosphoethanolamine (18:1(11Z)) (cpd30083) in ModelSEED biochemistry

Formed in:
- H2O + phosphatidylethanolamine (18:1(11Z)/18:1(9Z)) <=> H+ + 1-Acyl-sn-glycero-3-phosphoethanolamine (18:1(11Z)) + octadecenoate (18:1(9Z)) (rxn35187)
- H2O + phosphatidylethanolamine (18:1(11Z)/18:2(9Z,12Z)) <=> H+ + 1-Acyl-sn-glycero-3-phosphoethanolamine (18:1(11Z)) + linoleic acid (all cis C18:2) n-6 (rxn35188)
- H2O + phosphatidylethanolamine (18:1(11Z)/18:3(5Z,9Z,12Z)) <=> H+ + 1-Acyl-sn-glycero-3-phosphoethanolamine (18:1(11Z)) + pinolenic acid (18:3(5Z,9Z,12Z)) (rxn35189)
- H2O + phosphatidylethanolamine (18:1(11Z)/18:4(5Z,9Z,12Z,15Z)) <=> 1-Acyl-sn-glycero-3-phosphoethanolamine (18:1(11Z)) + coniferonic acid (18:4(5Z,9Z,12Z,15Z)) (rxn35190)
Consumed in:
- Oleoyl-CoA + 1-Acyl-sn-glycero-3-phosphoethanolamine (18:1(11Z)) <=> CoA + phosphatidylethanolamine (18:1(11Z)/18:1(9Z)) (rxn35146)
- 1-Acyl-sn-glycero-3-phosphoethanolamine (18:1(11Z)) + linoleic coenzyme A <=> CoA + phosphatidylethanolamine (18:1(11Z)/18:2(9Z,12Z)) (rxn35147)
- 1-Acyl-sn-glycero-3-phosphoethanolamine (18:1(11Z)) + pinolenyl-coa <=> CoA + phosphatidylethanolamine (18:1(11Z)/18:3(5Z,9Z,12Z)) (rxn35148)
- 1-Acyl-sn-glycero-3-phosphoethanolamine (18:1(11Z)) + coniferonyl-coa <=> CoA + phosphatidylethanolamine (18:1(11Z)/18:4(5Z,9Z,12Z,15Z)) (rxn35149)
- H2O + 1-Acyl-sn-glycero-3-phosphoethanolamine (18:1(11Z)) <=> H+ + Glycerophosphoethanolamine + octadecenoate (rxn35166)